ATG13 (SGD:S000006389)
Organism: Saccharomyces cerevisiae S288C
Type: Gene Ontology causal activity model

Annotated activities:
- ATG13 acts in Cvt vesicle assembly [mutant phenotype: PMID 10837477]
- ATG13 acts in macroautophagy [mutant phenotype: PMID 9224892]
- ATG13 acts in autophagosome assembly (part of cellular response to nitrogen starvation) [direct assay: PMID 18725539]
- ATG13 acts in autophagy of mitochondrion [mutant phenotype: PMID 19793921]
- ATG13 acts in piecemeal microautophagy of the nucleus [mutant phenotype: PMID 18701704]
- ATG13 acts in protein localization to phagophore assembly site [genetic interaction: PMID 23509291]
- ATG13 acts in protein targeting to vacuole involved in autophagy (part of cytoplasm to vacuole targeting by the Cvt pathway; input ATG1) [mutant phenotype: PMID 27768871]
- ATG13 acts in nucleophagy [mutant phenotype: PMID 22768199]
- ATG13 has protein kinase regulator activity [direct assay: PMID 22885598]
Other statements:
- ATG13 (located in cytosol) [high throughput direct assay: PMID 26928762]
- ATG13 (located in phagophore assembly site) [direct assay: PMID 29540529]
- ATG13 (located in vacuole-isolation membrane contact site) [direct assay: PMID 23549786]
- ATG13 (part of Atg1/ULK1 kinase complex) [physical interaction: PMID 15743910]